Automatic matches of the figure's words to Homo sapiens gene names (unchecked): NFKBIA, RELA, SYT1, GORASP1, WNK1, CIRBP, TLR4, LY96, NFKB1, PTGER2, PTGS2, NOS2, ISYNA1

Caption: Schematic illustration of targeting of CIRP attenuates osteoarthritis progression and the underlying mechanism. CIRP can be secreted in the form of exosomes and acts as a pro-inflammatory factor that activates the TLR4/NF-κB/NLRP3 signaling pathway, promoting the inflammatory response, ECM degradation and the progression of OA. Additionally, CIRP is identified as a target of miR-145, which inhibits its expression in OA. CIRP, cold-inducible RNA-binding protein; TLR4, Toll-like receptor 4; NLRP3, NLR family pyrin domain containing 3; OA, osteoarthritis; ECM, extracellular matrix; miR, microRNA; iNOS, inducible nitric oxide synthase; COX-2, cyclooxygenase-2; MMPs, matrix metalloproteinases
Paper: Targeting of CIRP attenuates osteoarthritis progression via suppressing TLR4/NF-κB/NLRP3 signaling axis. Weichao Sun, et al. Int J Mol Med. 2026 Jan;57(1). PMC12582850, F10
Pathway figure: Targeting of CIRP attenuates osteoarthritis progression and the underlying mechanism
